Ortholog: chromatin structure-remodeling complex subunit RSC8
KEGG ortholog K11762
Symbol: RSC8, SWH3, SSR2

Functional classification:
* KEGG Orthology (KO) > Brite Hierarchies > Protein families: genetic information processing > Transcription machinery
* KEGG Orthology (KO) > Brite Hierarchies > Protein families: genetic information processing > Chromosome and associated proteins
* Transcription machinery > Eukaryotic type > RNA polymerase II system > Coactivators > RSC complex
* Chromosome and associated proteins > Eukaryotic type > Chromatin remodeling factors > RSC complex

Genes in model organisms:
* Saccharomyces cerevisiae (budding yeast): RSC8

References:
* Saha A et al. Chromatin remodeling by RSC involves ATP-dependent DNA translocation. Genes Dev 16:2120-34 (2002) doi:10.1101/gad.995002
